phosphatidylinositol phospholipase C, zeta
KEGG ortholog K05861
Symbol: PLCZ
EC: 3.1.4.11

[Reactions catalysed]
- 1-Phosphatidyl-D-myo-inositol + H2O <=> Inositol 1-phosphate + 1,2-Diacyl-sn-glycerol (R03332)
- 1-Phosphatidyl-D-myo-inositol 4,5-bisphosphate + H2O <=> D-myo-Inositol 1,4,5-trisphosphate + 1,2-Diacyl-sn-glycerol (R03435)
- 1-Phosphatidyl-1D-myo-inositol 4-phosphate + H2O <=> 1D-myo-Inositol 1,4-bisphosphate + 1,2-Diacyl-sn-glycerol (R10952)

[Pathways]
- Inositol phosphate metabolism (map00562)
- Metabolic pathways (map01100)
- Calcium signaling pathway (map04020)
- Phosphatidylinositol signaling system (map04070)
- Oocyte meiosis (map04114)
- Thyroid hormone signaling pathway (map04919)
- Shigellosis (map05131)

[Modules]
- Inositol phosphate metabolism, PI=> PIP2 => Ins(1,4,5)P3 => Ins(1,3,4,5)P4 (M00130)

[Diseases]
- Spermatogenic failure (H01282)

[Functional classification]
- KEGG Orthology (KO) > Brite Hierarchies > Protein families: genetic information processing > Membrane trafficking
- Enzymes > 3. Hydrolases > 3.1  Acting on ester bonds > 3.1.4  Phosphoric-diester hydrolases > 3.1.4.11  phosphoinositide phospholipase C
- Membrane trafficking > Exocytosis > Calcium ion-dependent exocytosis > Phospholipases

[Genes in model organisms]
- Homo sapiens (human): PLCZ1
- Mus musculus (house mouse): Plcz1
- Rattus norvegicus (rat): Plcz1

[Cross-references]
- GO: 0004435

[References]
- Cox LJ et al. Sperm phospholipase Czeta from humans and cynomolgus monkeys triggers Ca2+ oscillations, activation and development of mouse oocytes. Reproduction 124:611-23 (2002) doi:10.1530/rep.0.1240611
- Suh PG et al. Multiple roles of phosphoinositide-specific phospholipase C isozymes. BMB Rep 41:415-34 (2008) doi:10.5483/bmbrep.2008.41.6.415
